Cd7 (MGI:MGI:88344)
GO-CAM causal activity model. Organism: Mus musculus.

Annotated activities:
- Cd7 acts causally upstream of or within homeostasis of number of cells within a tissue (occurs in thymus) [mutant phenotype: PMID 9637484]